Signaling by Activin

Organism: Homo sapiens
Source: Reactome R-HSA-1502540

Activin was initially discovered as an activator of follicle stimulating hormone in the pituitary gland. It has since been shown to be an important participant in the differentiation of embryonic cells into mesodermal and endodermal layers. Activin binds the Activin receptor and triggers downstream events: phosphorylation of SMAD2 and SMAD3 followed by activation of gene expression (reviewed in Attisano et al. 1996, Willis et al. 1996, Chen et al. 2006, Hinck 2012). Activins are dimers comprising activin A (INHBA:INHBA), activin AB (INHBA:INHBB), and activin B (INHBB:INHBB). Activin first binds the type II receptor (ACVR2A, ACVR2B) and this complex then interacts with the type I receptor (ACVR1B, ACVR1C) (Attisano et al. 1996). The type II receptor phosphorylates the type I receptor and then the phosphorylated type I receptor phosphorylates SMAD2 and SMAD3. Dimers of phosphorylated SMAD2/3 bind SMAD4 and the resulting ternary complex enters the nucleus and activates target genes.
Evidence (PubMed): 8721982, 8622651, 16636301, 22651914

Parent pathway: Signaling by TGFB family members
Child pathways:
- Antagonism of Activin by Follistatin

Steps in order:

1. Activin AB,B binds Activin Receptor ACVR2A,B:ACVR1C
2 ACVR1C [plasma membrane] + Activin AB,B [extracellular region] + 2 ACVR2A,B [plasma membrane] -> Activin AB,B:ACVR2A,B:ACVR1C [plasma membrane]
Inhibited by: INHIBIN-A:TGFBR3:ACVR2A [plasma membrane]
As inferred from mouse, Activin binds the Activin receptor composed of a type II receptor (ACVR2A/B) and a type I receptor, in this case ACVR1C (ALK7). It is unclear if the type II receptor and the type I receptor are associated before binding Activin. Activin AB (INHBA:INHBB) and Activin B (INHBB:INHBB), but not Activin A (INHBA:INHBA) can bind and signal via an activin receptor containing the ACVR1C (ALK7) type I receptor. Also, TGFBR3 (Betaglycan) antagonises Activin signalling by binding with Inhibin A and ACVR2A (ActRII). TGFBR3 and Activin compete for ACVR2A and TGFBR3 thus inhibits activin signalling (Lewis et al. 2000, Waiter et al. 2003).
Where:
  Activin AB,B = any of Activin AB, INHBB dimer
  Activin AB = complex of INHBA, INHBB
  INHBB dimer = complex of 2 INHBB
  ACVR2A,B = any of ACVR2A, ACVR2B
  Activin AB,B:ACVR2A,B:ACVR1C = complex of 2 ACVR1C, Activin AB,B, 2 ACVR2A,B
  INHIBIN-A:TGFBR3:ACVR2A = complex of INHIBIN-A:TGFBR3, ACVR2A
  INHIBIN-A:TGFBR3 = complex of INHIBIN-A, TGFBR3_mem
  INHIBIN-A = complex of INHBA, INHA
Evidence (PubMed): 12493742, 10746731
Next: step 2

2. ACVR2A,B (ActRIIA,B) phosphorylates ACVR1C (ActRIC, ALK7) in response to Activin
Activin AB,B:ACVR2A,B:ACVR1C [plasma membrane] + 10 ATP [cytosol] -> Activin AB,B:ACVR2A,B:p-ACVR1C [plasma membrane] + 10 ADP [cytosol]
Catalysed by: Activin AB,B:ACVR2A,B:ACVR1C [plasma membrane], protein serine/threonine kinase activity (active unit: p-T175,S177,S179,S181,T194-ACVR1C) (EC 2.7.11.-)
As inferred from mouse, upon binding Activin AB (INHBA:INHBB) or Activin B (INHBB:INHBB), the type II component of the activin receptor (ACVR2A or ACVR2B) phosphorylates the type I component ACVR1C (ALK7) at multiple serine and threonine residues within the GS domain.
Where:
  Activin AB,B:ACVR2A,B:p-ACVR1C = complex of 2 p-T175,S177,S179,S181,T194-ACVR1C, Activin AB,B, 2 ACVR2A,B
  p-T175,S177,S179,S181,T194-ACVR1C: with O-phospho-L-threonine at 194, O-phospho-L-threonine at 175, O-phospho-L-serine at 177, O-phospho-L-serine at 179, O-phospho-L-serine at 181
Next: step 5

3. Activin A,AB,B binds Activin Receptor ACVR2A,B:ACVR1B
Activin A,AB,B [extracellular region] + 2 ACVR1B [plasma membrane] + 2 ACVR2A,B [plasma membrane] -> Activin A,AB,B:ACVR2A,B:ACVR1B [plasma membrane]
Inhibited by: INHIBIN-A:TGFBR3:ACVR2A [plasma membrane]
Activin binds the Activin receptor composed of a type II receptor (ACVR2A/B) and a type I receptor, in this case ACVR1B (ALK4) (Attisano et al. 1996, Zhou et al. 2000). Activin appears to interact initially with the type II receptor component (Attisano et al. 1996). It is unclear if the type II and type I receptors are associated before binding Activin. Any of Activin A (INHBA:INHBA), Activin AB (INHBA:INHBB), and Activin B (INHBB:INHBB) can bind and signal via an activin receptor containing the ACVR1B (ALK4) type I receptor. Also, TGFBR3 (Betaglycan) antagonises Activin signalling by binding with Inhibin A and ACVR2A (ActRII). TGFBR3 and Activin compete for ACVR2A and TGFBR3 thus inhibits activin signalling (Lewis et al. 2000, Waiter et al. 2003).
Where:
  Activin A,AB,B = any of INHBA dimer, Activin AB, INHBB dimer
  INHBA dimer = complex of 2 INHBA
  Activin A,AB,B:ACVR2A,B:ACVR1B = complex of Activin A,AB,B, 2 ACVR1B, 2 ACVR2A,B
Evidence (PubMed): 8196624, 11117535, 9032295, 8622651, 12493742, 10746731
Next: step 4

4. ACVR2A,B (ActRIIA,B) phosphorylates ACVR1B (ActRIB, ALK4) in response to Activin
Activin A,AB,B:ACVR2A,B:ACVR1B [plasma membrane] + 12 ATP [cytosol] -> 12 ADP [cytosol] + Activin A,AB,B:ACVR2A,B:p-ACVR1B [plasma membrane]
Catalysed by: Activin A,AB,B:ACVR2A,B:ACVR1B [plasma membrane], protein serine/threonine kinase activity (active unit: ACVR2A,B) (EC 2.7.11.-)
Upon binding Activin A (INHBA:INHBA), Activin AB (INHBA:INHBB), or Activin B (INHBB:INHBB), the type II component of the activin receptor (ACVR2A or ACVR2B) phosphorylates the type I component ACVR1B (ALK4) at multiple serine and threonine residues within the GS domain (Attisano et al. 1996, Willis et al. 1996, Willis and Mathews 1997, Zhou et al. 2000).
Where:
  Activin A,AB,B:ACVR2A,B:p-ACVR1B = complex of 2 Phospho ACVR1B, Activin A,AB,B, 2 ACVR2A,B
  Phospho ACVR1B: with O-phospho-L-serine at 187, O-phospho-L-threonine at 188, O-phospho-L-serine at 189, O-phospho-L-serine at 191, O-phospho-L-serine at 193, O-phospho-L-threonine at 206
Evidence (PubMed): 11117535, 15123686, 8721982, 8622651, 9459292
Next: step 5

5. Phosphorylation of SMAD2,3 by Activin:Activin Receptor
2 ATP + SMAD2,3 -> 2 ADP + p-S465,467-SMAD2,p-S423,425-SMAD3
Location: cytosol
Catalysed by: Activin:ACVR2A,B:p-ACVR1B,C [plasma membrane], protein serine/threonine kinase activity (active unit: p-ACVR1B,C) (EC 2.7.11.-)
Activin receptors containing the type II receptors ACVR2A/B (ActRIIA, ActRIIB) and the type I receptors ACVR1B/C (ALK4, ALK7) signal through SMAD2 and SMAD3. The phosphorylated type I receptor (ACVR1B/C) phosphorylates SMAD2 or SMAD3. Homodimers or heterodimers of SMAD2 and SMAD3 bind the co-Smad SMAD4 and the ternary complex (SMAD2/3:SMAD2/3:SMAD4) enters the nucleus and activates expression of target genes.
Where:
  SMAD2,3 = any of SMAD2, SMAD3
  p-S465,467-SMAD2,p-S423,425-SMAD3 = any of p-2S-SMAD2, p-2S-SMAD3
  p-2S-SMAD2: with O-phospho-L-serine at 465, O-phospho-L-serine at 467
  p-2S-SMAD3: with O-phospho-L-serine at 423, O-phospho-L-serine at 425
  Activin:ACVR2A,B:p-ACVR1B,C = any of Activin A,AB,B:ACVR2A,B:p-ACVR1B, Activin AB,B:ACVR2A,B:p-ACVR1C
Evidence (PubMed): 18951876, 17906079, 16140969, 15087470, 18166170
Next: step 6

6. Phosphorylated SMAD2 and SMAD3 form a complex with SMAD4
3 SMAD4 + 3 p-S465,467-SMAD2,p-S423,425-SMAD3 -> p-2S-SMAD2,3:SMAD4
Location: cytosol
The phosphorylated C-terminal tail of R-SMAD induces a conformational change in the MH2 domain (Qin et al. 2001, Chacko et al. 2004), which now acquires high affinity towards Co-SMAD i.e. SMAD4 (common mediator of signal transduction in TGF-beta/BMP signaling). The R-SMAD:Co-SMAD complex (Nakao et al. 1997) most likely is a trimer of two R-SMADs with one Co-SMAD (Kawabata et al. 1998). It is important to note that the Co-SMAD itself cannot be phosphorylated as it lacks the C-terminal serine motif.
ZFYVE16 (endofin) promotes SMAD heterotrimer formation. ZFYVE16 can bind TGFBR1 and facilitate SMAD2 phosphorylation, and it can also bind SMAD4, but the exact mechanism of ZFYVE16 (endofin) action in the context of TGF-beta receptor signaling is not known (Chen et al. 2007).
SARS-CoV-1 nucleocapsid protein (N) associates with SMAD3 and this binding interferes with the complex formation between SMAD3 and SMAD4. By this mechanism N modulates TGF-beta signaling to block apoptosis of SARS-CoV-infected host cells (Zhao et al. 2008).
Where:
  p-2S-SMAD2,3:SMAD4 = any of p-2S-SMAD2:p-2S-SMAD2:SMAD4, p-2S-SMAD2:p-2S-SMAD3:SMAD4, p-2S-SMAD3:p-2S-SMAD3:SMAD4
  p-2S-SMAD2:p-2S-SMAD2:SMAD4 = complex of 2 p-2S-SMAD2, SMAD4
  p-2S-SMAD2:p-2S-SMAD3:SMAD4 = complex of p-2S-SMAD2, p-2S-SMAD3, SMAD4
  p-2S-SMAD3:p-2S-SMAD3:SMAD4 = complex of 2 p-2S-SMAD3, SMAD4
Evidence (PubMed): 15350224, 9670020, 17272273, 11779505, 9311995, 11779503
Follows, from another pathway: Phosphorylation of R-SMAD2/3 by NODAL receptor (in Signaling by NODAL); Phosphorylated SMAD2/3 dissociates from TGFBR (in TGF-beta receptor signaling activates SMADs)
Next: step 7
Leads on, in another pathway, to: WWTR1 binds SMAD2/3:SMAD4 heterotrimer (in SMAD2/SMAD3:SMAD4 heterotrimer regulates transcription)

7. The SMAD2/3:SMAD4 complex transfers to the nucleus
p-2S-SMAD2,3:SMAD4 [cytosol] -> p-2S-SMAD2,3:SMAD4 [nucleoplasm]
Inhibited by: p-ERK dimer [cytosol]
The phosphorylated R-SMAD:CO-SMAD complex rapidly translocates to the nucleus (Xu et al. 2000, Kurisaki et al. 2001, Xiao et al. 2003) where it binds directly to DNA and interacts with a plethora of transcription co-factors. Translocation of SMAD2 and SMAD3 to the nucleus is negatively regulated by ERK-mediated phosphorylation (Kretzschmar et al. 1999). Regulation of target gene expression can be either positive or negative. A classic example of a target gene of the pathway are the genes encoding for I-SMADs. Thus, TGF-beta/SMAD signaling induces the expression of the negative regulators of the pathway (negative feedback loop).
Where:
  p-ERK dimer = any of phospho-ERK-1 dimer, p-T185,Y187 MAPK1 dimer
  phospho-ERK-1 dimer = complex of 2 p-T202,Y204-MAPK3
  p-T202,Y204-MAPK3: with O-phospho-L-threonine at 202, O4'-phospho-L-tyrosine at 204
  p-T185,Y187 MAPK1 dimer = complex of 2 p-T185,Y187-MAPK1
  p-T185,Y187-MAPK1: with O-phospho-L-threonine at 185, O4'-phospho-L-tyrosine at 187
Evidence (PubMed): 10197981, 19114992, 16260601, 12592392, 10934479, 11294908, 20694664
Next: step 8
Leads on, in another pathway, to: TCF7L2:CTNNB1, EOMES, TBXT, MIXL1, SMAD2,3, FOXA2, GATA4, and GATA6 bind the SOX17 gene (in Formation of definitive endoderm); p-2S-SMAD2,3:SMAD4, p-2S-SMAD2,3:TRIM33, CTNNB1, EOMES, and TBPL2 bind FOXH1:SMAD3:GSC gene (in Primitive streak formation); RUNX3 binds SMAD3 and SMAD4 (in RUNX3 regulates CDKN1A transcription); TRIM33 (Ectodermin) binds SMAD heterotrimer in the nucleus (in Downregulation of SMAD2/3:SMAD4 transcriptional activity); SMAD2,3, FOXA2, TBXT, and GATA6 bind the GATA4 gene (in Formation of definitive endoderm); Ubiquitin-dependent degradation of the SMAD complex terminates TGF-beta signaling (in Downregulation of SMAD2/3:SMAD4 transcriptional activity); PPM1A protein phosphatase binds phosphorylated SMAD2/3 (in Downregulation of SMAD2/3:SMAD4 transcriptional activity); MEN1 binds SMAD2/3:SMAD4 heterotrimer (in SMAD2/SMAD3:SMAD4 heterotrimer regulates transcription); SMAD2/3:SMAD4 heterotrimer binds SP1 (in SMAD2/SMAD3:SMAD4 heterotrimer regulates transcription); Phosphorylation of SMAD2 and SMAD3 linker regions by CDK8 or CDK9 (in SMAD2/SMAD3:SMAD4 heterotrimer regulates transcription); SMAD2/3:SMAD4 heterotrimer forms a complex with RBL1, E2F4/5 and DP1/2 (in SMAD2/SMAD3:SMAD4 heterotrimer regulates transcription); Phospho R-SMAD(SMAD2/3):CO-SMAD(SMAD4):FOXO3 binds FoxO3a-binding elements (in Signaling by NODAL); EOMES, SMAD2,3, MIXL1 bind the GSC gene (in Formation of definitive endoderm); FURIN gene transcription is stimulated by SMAD2/SMAD3:SMAD4 (in SMAD2/SMAD3:SMAD4 heterotrimer regulates transcription); SMAD2,3 and GATA6-AS1 lncRNA bind the GATA6 gene (in Formation of definitive endoderm); p-2S-SMAD3:p-2S-SMAD3:SMAD4 forms a complex with SP1 and EP300 at the COL1A2 gene promoter (in SMAD2/SMAD3:SMAD4 heterotrimer regulates transcription); p-2S-SMAD2,3:SMAD4, CTNNB1, and TBPL2 bind FOXH1:SMAD3:EOMES gene (in Primitive streak formation); FOXO1,FOXO3,FOXO4 bind p-2S-SMAD2/3:SMAD4 (in FOXO-mediated transcription of cell cycle genes); PARP1 binds SMAD2/3:SMAD4 heterotrimer (in Downregulation of SMAD2/3:SMAD4 transcriptional activity); TGIF recruits HDAC1 to SMAD2/3:SMAD4 heterotrimer (in Downregulation of SMAD2/3:SMAD4 transcriptional activity); TEAD2,TEAD4:YAP1, TBXT, FOXH1, and SMAD2,3 bind the FOXA2 gene (in Formation of axial mesoderm); EOMES, TBXT (T BRACHYURY), GATA6, and SMAD2,3 bind the FOXA2 gene (in Formation of definitive endoderm); SKI/SKIL binds SMAD complex, suppressing TGF-beta signaling (in Downregulation of SMAD2/3:SMAD4 transcriptional activity); p-2S-SMAD2,3:SMAD4 binds JUNB gene promoter (in SMAD2/SMAD3:SMAD4 heterotrimer regulates transcription); EOMES, SMAD2,3, and GATA6 bind the CXCR4 gene (in Formation of definitive endoderm); YBX1 binds COL1A2 gene promoter (in SMAD2/SMAD3:SMAD4 heterotrimer regulates transcription); p-2S-SMAD2,3:TRIM33, p-2S-SMAD2,3:SMAD4, CTNNB1, EOMES, and TBPL2 bind FOXH1:MIXL1 gene (in Primitive streak formation)

8. Phospho R-SMAD(SMAD2,3):CO-SMAD(SMAD4):FOXH1 binds Activin Response Element
p-2S-SMAD2,3:SMAD4 + FOXH1 + Activin Response Element -> SMAD2,3:SMAD4:FOXH1:Activin Response Element
Location: nucleoplasm
Inhibited by: FOXH1:DRAP1 (active unit: DRAP1)
SMAD2 and SMAD3 do not bind DNA efficiently. They must interact with DNA-binding proteins to activate transcription. FOXH1 interacts with phospho-SMAD2 and phospho-SMAD3 complexed with CO-SMAD (SMAD4) at promoters containing the Activin Response Element (Zhou et al. 1998, Yanagisawa et al. 2000, inferred from Xenopus in Chen et al. 1996, Chen et al. 1997, Yeo et al. 1999). Follicle-stimulating hormone beta subunit (FSHB) and the Lim1 homeobox gene (LXH1) are examples of genes regulated by Activin.
As inferred from mouse, DRAP1 binds FOXH1 and inhibits activation of gene expression in response to NODAL signaling.
Where:
  SMAD2,3:SMAD4:FOXH1:Activin Response Element = complex of p-2S-SMAD2,3:SMAD4, FOXH1, Activin Response Element
  FOXH1:DRAP1 = complex of DRAP1, FOXH1
Evidence (PubMed): 10822381, 9702198, 8878477, 10473623, 9288972

Participating genes (sub-pathways included) (17): ACVR1B, ACVR1C, ACVR2A, ACVR2B, DRAP1, FOXH1, FST, FSTL3, INHA, INHBA, INHBB, MAPK1, MAPK3, SMAD2, SMAD3, SMAD4, TGFBR3